folate transformations in an organism that the file does not name
Subsystem of OptFlux repository model iJK849, a genome-scale metabolic model of an organism that the file does not name. It holds 2 reactions.

1. FTHFAH_M
   fthf + H2O → thf + form  (mitochondrion)

2. FTHFAH
   fthf + H2O → thf + form + 3 H+  (cytosol)